Sbp (MGI:MGI:106021)
Organism: Mus musculus
Type: Gene Ontology causal activity model

Annotated activities:
- Sbp has no recorded molecular function [no data found: GO_REF:0000015]
- Sbp has no recorded biological process [no data found: GO_REF:0000015]
Other statements:
- Sbp (located in extracellular region) [sequence orthology: PMID 3502715]